DDB1 (Homo sapiens): relations recorded in PhosphoSitePlus

DDB1 has its phosphorylation controlled by ABL1 [PMID 25814448, 28087699]; PRKACA [PMID 19276368, 21712546, 23186163, 25982117].